mono-(2-ethylhexyl)phthalate (part 10 of 11)
Mus musculus, Comparative Toxicogenomics Database, MeSH C016599

- [[monoethyl phthalate co-treated with mono-(2-ethylhexyl)phthalate co-treated with mono-isobutyl phthalate co-treated with monoisononylphthalate co-treated with mono-benzyl phthalate] results in increased androstenedione secretion] which results in increased secretion of Androstenedione, in Ovarian Follicle (PMID 31884101)
- Acetylcysteine inhibits the reaction [mono-(2-ethylhexyl)phthalate results in decreased antral ovarian follicle growth], in Ovarian Follicle, Cells, Cultured (PMID 23077170)
- mono-(2-ethylhexyl)phthalate results in decreased antral ovarian follicle growth, in Ovarian Follicle, Cells, Cultured (PMID 23077170)
- [monoethyl phthalate co-treated with mono-(2-ethylhexyl)phthalate co-treated with mono-isobutyl phthalate co-treated with monoisononylphthalate co-treated with mono-benzyl phthalate] results in decreased antral ovarian follicle growth, in Ovarian Follicle (PMID 31884101)
- Acetylcysteine inhibits the reaction [mono-(2-ethylhexyl)phthalate results in increased apoptotic process], in Leydig Cells, Cell Line (PMID 39307383)
- Acetylcysteine inhibits the reaction [mono-(2-ethylhexyl)phthalate results in increased apoptotic process], in Sertoli Cells, Cell Line (PMID 39307383)
- Estradiol inhibits the reaction [mono-(2-ethylhexyl)phthalate results in increased apoptotic process], in Ovarian Follicle (PMID 24412242)
- FASL protein modified form affects the reaction [mono-(2-ethylhexyl)phthalate results in increased apoptotic process], in Testis, Spermatocytes (PMID 12490136)
- Lycopene inhibits the reaction [mono-(2-ethylhexyl)phthalate results in increased apoptotic process], in Spermatocytes, Cell Line, Transformed (PMID 36087924)
- mono-(2-ethylhexyl)phthalate results in increased apoptotic process, in Ovarian Follicle (PMID 24412242)
- mono-(2-ethylhexyl)phthalate results in increased apoptotic process, in Testis, Spermatocytes (PMID 12490136)
- mono-(2-ethylhexyl)phthalate results in increased apoptotic process, in Leydig Cells, Cell Line (PMID 39307383)
- mono-(2-ethylhexyl)phthalate results in increased apoptotic process, in Sertoli Cells, Cell Line (PMID 39307383)
- mono-(2-ethylhexyl)phthalate results in increased apoptotic process, in Spermatocytes, Cell Line, Transformed (PMID 36087924)
- mono-(2-ethylhexyl)phthalate results in increased apoptotic process, in Oocytes (PMID 28042535)
- Ru 360 inhibits the reaction [mono-(2-ethylhexyl)phthalate results in increased apoptotic process], in Leydig Cells, Cell Line (PMID 39307383)
- Ru 360 inhibits the reaction [mono-(2-ethylhexyl)phthalate results in increased apoptotic process], in Sertoli Cells, Cell Line (PMID 39307383)
- mono-(2-ethylhexyl)phthalate affects arachidonic acid metabolic process, in 3T3-L1 Cells (PMID 27384973)
- mono-(2-ethylhexyl)phthalate results in decreased ATP biosynthetic process, in Leydig Cells (PMID 25677926)
- mono-(2-ethylhexyl)phthalate affects ATP metabolic process, in 3T3-L1 Cells, Adipocytes (PMID 32522588)
- [mono-(2-ethylhexyl)phthalate affects ATP metabolic process] which results in increased abundance of Adenosine Triphosphate, in 3T3-L1 Cells, Adipocytes (PMID 32522588)
- Lycopene inhibits the reaction [mono-(2-ethylhexyl)phthalate results in decreased autophagosome assembly], in Spermatocytes, Cell Line, Transformed (PMID 36087924)
- mono-(2-ethylhexyl)phthalate results in increased autophagosome assembly, in Spermatocytes, Cell Line, Transformed (PMID 36087924)
- [[mono-(2-ethylhexyl)phthalate affects meiotic cell cycle process involved in oocyte maturation] which results in decreased embryonic cleavage] which results in decreased blastocyst formation, in Oocytes (PMID 28042535)
- mono-(2-ethylhexyl)phthalate results in decreased blastocyst formation, in Blastocyst (PMID 36535558)
- mono-(2-ethylhexyl)phthalate results in decreased blastocyst formation, in Oocytes (PMID 28042535)
- mono-(2-ethylhexyl)phthalate results in decreased blastocyst hatching, in Blastocyst (PMID 36535558)
- Deferoxamine inhibits the reaction [mono-(2-ethylhexyl)phthalate results in increased cell death], in Leydig Cells, Cells, Cultured (PMID 34863575)
- Deferoxamine inhibits the reaction [mono-(2-ethylhexyl)phthalate results in increased cell death], in Sertoli Cells, Cells, Cultured (PMID 34863575)
- ferrostatin-1 inhibits the reaction [mono-(2-ethylhexyl)phthalate results in increased cell death], in Leydig Cells, Cells, Cultured (PMID 34863575)
- ferrostatin-1 inhibits the reaction [mono-(2-ethylhexyl)phthalate results in increased cell death], in Sertoli Cells, Cells, Cultured (PMID 34863575)
- mono-(2-ethylhexyl)phthalate results in increased cell death, in Leydig Cells, Cells, Cultured (PMID 34863575)
- mono-(2-ethylhexyl)phthalate results in increased cell death, in Sertoli Cells, Cells, Cultured (PMID 34863575)
- Estradiol inhibits the reaction [mono-(2-ethylhexyl)phthalate results in decreased cell population proliferation], in Ovarian Follicle (PMID 24412242)
- mono-(2-ethylhexyl)phthalate results in decreased cell population proliferation, in Ovarian Follicle (PMID 24412242)
- mono-(2-ethylhexyl)phthalate results in increased cell population proliferation, in Intestines, Adult Stem Cells, Organoids (PMID 38563870)
- mono-(2-ethylhexyl)phthalate results in decreased cell-substrate adhesion, in Intestines, Adult Stem Cells, Organoids (PMID 38563870)
- mono-(2-ethylhexyl)phthalate promotes the reaction [[[1-Methyl-3-isobutylxanthine co-treated with INS1 protein] affects cellular lipid metabolic process] which results in increased abundance of Lipids], in 3T3-L1 Cells (PMID 34323617)
- mono-(2-ethylhexyl)phthalate promotes the reaction [[[Dexamethasone co-treated with 1-Methyl-3-isobutylxanthine co-treated with INS1 protein] affects cellular lipid metabolic process] which results in increased abundance of Lipids], in Skull, Bone Marrow, Stromal Cells, Cell Line (PMID 34323617)
- Acetylcysteine inhibits the reaction [mono-(2-ethylhexyl)phthalate results in decreased cellular metabolic process], in Leydig Cells, Cell Line (PMID 39307383)
- Acetylcysteine inhibits the reaction [mono-(2-ethylhexyl)phthalate results in decreased cellular metabolic process], in Sertoli Cells, Cell Line (PMID 39307383)
- mono-(2-ethylhexyl)phthalate affects cellular metabolic process, in Spermatogonia, Cell Line, Transformed (PMID 34942354)
- [mono-(2-ethylhexyl)phthalate co-treated with Genistein] results in decreased cellular metabolic process, in Spermatogonia, Cell Line, Transformed (PMID 34942354)
- mono-(2-ethylhexyl)phthalate results in decreased cellular metabolic process, in Leydig Cells, Cell Line (PMID 39307383)
- mono-(2-ethylhexyl)phthalate results in decreased cellular metabolic process, in Sertoli Cells, Cell Line (PMID 39307383)
- mono-(2-ethylhexyl)phthalate results in decreased cellular respiration, in Leydig Cells, Cell Line, Tumor, Mitochondria (PMID 30648648)
- mono-(2-ethylhexyl)phthalate results in decreased cellular respiration, in Leydig Cells, Cell Line, Mitochondria (PMID 34627990)
- mono-(2-ethylhexyl)phthalate affects cholesterol metabolic process, in Serum (PMID 22953781)
- [mono-(2-ethylhexyl)phthalate affects cholesterol metabolic process] which results in increased abundance of Cholesterol, in Serum (PMID 22953781)
- Lycopene inhibits the reaction [mono-(2-ethylhexyl)phthalate affects cytoskeleton organization], in Leydig Cells, Cell Line, Transformed (PMID 36087924)
- Lycopene inhibits the reaction [[mono-(2-ethylhexyl)phthalate affects cytoskeleton organization] which results in decreased filamentous actin], in Spermatocytes, Cell Line, Transformed (PMID 36087924)
- Lycopene inhibits the reaction [[mono-(2-ethylhexyl)phthalate affects cytoskeleton organization] which results in decreased filamentous actin], in Sertoli Cells, Cell Line, Transformed (PMID 36087924)
- mono-(2-ethylhexyl)phthalate affects cytoskeleton organization, in Spermatocytes, Cell Line, Transformed (PMID 36087924)
- mono-(2-ethylhexyl)phthalate affects cytoskeleton organization, in Leydig Cells, Cell Line, Transformed (PMID 36087924)
- mono-(2-ethylhexyl)phthalate affects cytoskeleton organization, in Sertoli Cells, Cell Line, Transformed (PMID 36087924)
- [mono-(2-ethylhexyl)phthalate affects cytoskeleton organization] which results in decreased filamentous actin, in Spermatocytes, Cell Line, Transformed (PMID 36087924)
- [mono-(2-ethylhexyl)phthalate affects cytoskeleton organization] which results in decreased filamentous actin, in Sertoli Cells, Cell Line, Transformed (PMID 36087924)
- [monoethyl phthalate co-treated with mono-(2-ethylhexyl)phthalate co-treated with mono-isobutyl phthalate co-treated with monoisononylphthalate co-treated with mono-benzyl phthalate] results in increased dehydroepiandrosterone secretion, in Ovarian Follicle (PMID 31884101)
- [[monoethyl phthalate co-treated with mono-(2-ethylhexyl)phthalate co-treated with mono-isobutyl phthalate co-treated with monoisononylphthalate co-treated with mono-benzyl phthalate] results in increased dehydroepiandrosterone secretion] which results in increased secretion of Dehydroepiandrosterone, in Ovarian Follicle (PMID 31884101)
- epigallocatechin gallate inhibits the reaction [[mono-(2-ethylhexyl)phthalate results in increased detection of oxidative stress] which results in increased abundance of Reactive Oxygen Species], in Spermatogonia, Cell Line, Transformed (PMID 37286014)
- epigallocatechin gallate inhibits the reaction [[mono-(2-ethylhexyl)phthalate results in increased detection of oxidative stress] which results in increased abundance of Reactive Oxygen Species], in Spermatocytes, Cell Line (PMID 37286014)
- Hydrogen Peroxide inhibits the reaction [epigallocatechin gallate inhibits the reaction [[mono-(2-ethylhexyl)phthalate results in increased detection of oxidative stress] which results in increased abundance of Reactive Oxygen Species]], in Spermatocytes, Cell Line (PMID 37286014)
- Hydrogen Peroxide inhibits the reaction [epigallocatechin gallate inhibits the reaction [[mono-(2-ethylhexyl)phthalate results in increased detection of oxidative stress] which results in increased abundance of Reactive Oxygen Species]], in Spermatogonia, Cell Line, Transformed (PMID 37286014)
- mono-(2-ethylhexyl)phthalate results in increased detection of oxidative stress, in Spermatogonia, Cell Line, Transformed (PMID 37286014)
- mono-(2-ethylhexyl)phthalate results in increased detection of oxidative stress, in Spermatocytes, Cell Line (PMID 37286014)
- [mono-(2-ethylhexyl)phthalate results in increased detection of oxidative stress] which results in increased abundance of Reactive Oxygen Species, in Spermatogonia, Cell Line, Transformed (PMID 37286014)
- [mono-(2-ethylhexyl)phthalate results in increased detection of oxidative stress] which results in increased abundance of Reactive Oxygen Species, in Spermatocytes, Cell Line (PMID 37286014)
- mono-(2-ethylhexyl)phthalate results in increased DNA modification, in Intestines, Adult Stem Cells, Organoids (PMID 38563870)
- [mono-(2-ethylhexyl)phthalate affects meiotic cell cycle process involved in oocyte maturation] which results in decreased embryonic cleavage, in Oocytes (PMID 28042535)
- mono-(2-ethylhexyl)phthalate affects enterocyte differentiation, in Intestines, Adult Stem Cells, Organoids (PMID 38563870)
- GJA1 protein inhibits the reaction [mono-(2-ethylhexyl)phthalate results in decreased establishment of Sertoli cell barrier], in Blood-Testis Barrier, Sertoli Cells, Cells, Cultured (PMID 36087924)
- Lycopene inhibits the reaction [mono-(2-ethylhexyl)phthalate results in decreased establishment of Sertoli cell barrier], in Blood-Testis Barrier, Sertoli Cells, Cells, Cultured (PMID 36087924)
- mono-(2-ethylhexyl)phthalate results in decreased establishment of Sertoli cell barrier, in Blood-Testis Barrier, Sertoli Cells, Cells, Cultured (PMID 36087924)
- [monoethyl phthalate co-treated with mono-(2-ethylhexyl)phthalate co-treated with mono-isobutyl phthalate co-treated with monoisononylphthalate co-treated with mono-benzyl phthalate] results in increased estradiol secretion, in Ovarian Follicle (PMID 31884101)
- [[monoethyl phthalate co-treated with mono-(2-ethylhexyl)phthalate co-treated with mono-isobutyl phthalate co-treated with monoisononylphthalate co-treated with mono-benzyl phthalate] results in increased estradiol secretion] which results in increased secretion of Estradiol, in Ovarian Follicle (PMID 31884101)
- [mono-(2-ethylhexyl)phthalate co-treated with Dexamethasone co-treated with 1-Methyl-3-isobutylxanthine co-treated with INS1 protein] results in increased fat cell differentiation, in Mesenchymal Stem Cells, Cells, Cultured (PMID 28921615)
- [mono-(2-ethylhexyl)phthalate co-treated with INS1 protein] results in increased fat cell differentiation, in 3T3-L1 Cells (PMID 22953781)
- [[mono-(2-ethylhexyl)phthalate co-treated with INS1 protein] results in increased fat cell differentiation] which results in increased activity of GPD1 protein, in 3T3-L1 Cells (PMID 22953781)
- [[mono-(2-ethylhexyl)phthalate co-treated with INS1 protein] results in increased fat cell differentiation] which results in increased expression of FABP4 protein, in 3T3-L1 Cells (PMID 22953781)
- [[mono-(2-ethylhexyl)phthalate co-treated with INS1 protein] results in increased fat cell differentiation] which results in increased expression of LPL protein, in 3T3-L1 Cells (PMID 22953781)
- [[mono-(2-ethylhexyl)phthalate co-treated with INS1 protein] results in increased fat cell differentiation] which results in increased expression of PPARG protein, in 3T3-L1 Cells (PMID 22953781)
- [[mono-(2-ethylhexyl)phthalate co-treated with INS1 protein] results in increased fat cell differentiation] which results in increased lipid droplet formation, in 3T3-L1 Cells (PMID 22953781)
- mono-(2-ethylhexyl)phthalate results in increased fat cell proliferation, in Epididymis, Adipose Tissue (PMID 22953781)
- mono-(2-ethylhexyl)phthalate results in increased fat cell proliferation, in Kidney, Adipose Tissue (PMID 22953781)
- mono-(2-ethylhexyl)phthalate affects fatty acid beta-oxidation, in 3T3-L1 Cells, Adipocytes (PMID 32522588)
- [mono-(2-ethylhexyl)phthalate affects fatty acid beta-oxidation] which results in increased oxidation of Oleic Acid, in 3T3-L1 Cells, Adipocytes (PMID 32522588)
- [mono-(2-ethylhexyl)phthalate affects fatty acid beta-oxidation] which results in increased oxidation of Palmitic Acid, in 3T3-L1 Cells, Adipocytes (PMID 32522588)
- 1,3-dihydro-1-(1-((4-(6-phenyl-1H-imidazo(4,5-g)quinoxalin-7-yl)phenyl)methyl)-4-piperidinyl)-2H-benzimidazol-2-one inhibits the reaction [mono-(2-ethylhexyl)phthalate results in increased glucose import], in 3T3-L1 Cells, Adipocytes (PMID 31009676)
- 1,3-dihydro-1-(1-((4-(6-phenyl-1H-imidazo(4,5-g)quinoxalin-7-yl)phenyl)methyl)-4-piperidinyl)-2H-benzimidazol-2-one inhibits the reaction [[mono-(2-ethylhexyl)phthalate results in increased glucose import] which results in increased uptake of Deoxyglucose], in 3T3-L1 Cells, Adipocytes (PMID 31009676)
- 2-(4-morpholinyl)-8-phenyl-4H-1-benzopyran-4-one inhibits the reaction [mono-(2-ethylhexyl)phthalate results in increased glucose import], in 3T3-L1 Cells, Adipocytes (PMID 31009676)
- 2-(4-morpholinyl)-8-phenyl-4H-1-benzopyran-4-one inhibits the reaction [[mono-(2-ethylhexyl)phthalate results in increased glucose import] which results in increased uptake of Deoxyglucose], in 3T3-L1 Cells, Adipocytes (PMID 31009676)
- mono-(2-ethylhexyl)phthalate results in increased glucose import, in 3T3-L1 Cells, Adipocytes (PMID 31009676)
- [mono-(2-ethylhexyl)phthalate results in increased glucose import] which results in increased uptake of Deoxyglucose, in 3T3-L1 Cells, Adipocytes (PMID 31009676)
- PD 161570 inhibits the reaction [mono-(2-ethylhexyl)phthalate results in increased glucose import], in 3T3-L1 Cells, Adipocytes (PMID 31009676)
- PD 161570 inhibits the reaction [[mono-(2-ethylhexyl)phthalate results in increased glucose import] which results in increased import of Deoxyglucose], in 3T3-L1 Cells, Adipocytes (PMID 31009676)
- mono-(2-ethylhexyl)phthalate results in decreased glucose import in response to insulin stimulus, in Myoblasts, Cell Line (PMID 32255176)
- mono-(2-ethylhexyl)phthalate affects glucose metabolic process, in Serum (PMID 22953781)
- [mono-(2-ethylhexyl)phthalate affects glucose metabolic process] which results in increased abundance of Glucose, in Serum (PMID 22953781)
- mono-(2-ethylhexyl)phthalate affects glutathione metabolic process, in Sertoli Cells, Cell Line, Transformed (PMID 39360521)
- [mono-(2-ethylhexyl)phthalate affects glutathione metabolic process] which results in decreased abundance of Glutathione, in Sertoli Cells, Cell Line, Transformed (PMID 39360521)
- selenomethylselenocysteine inhibits the reaction [[mono-(2-ethylhexyl)phthalate affects glutathione metabolic process] which results in decreased abundance of Glutathione], in Sertoli Cells, Cell Line, Transformed (PMID 39360521)
- Acetylcysteine inhibits the reaction [mono-(2-ethylhexyl)phthalate results in decreased glutathione peroxidase activity], in Ovarian Follicle (PMID 23077170)
- mono-(2-ethylhexyl)phthalate results in decreased glutathione peroxidase activity, in Ovarian Follicle, Cells, Cultured (PMID 23077170)
- mono-(2-ethylhexyl)phthalate affects glycerol metabolic process, in 3T3-L1 Cells, Adipocytes (PMID 32522588)
- [mono-(2-ethylhexyl)phthalate affects glycerol metabolic process] which results in increased secretion of Glycerol, in 3T3-L1 Cells, Adipocytes (PMID 32522588)
- mono-(2-ethylhexyl)phthalate results in increased glycolytic process, in 3T3-L1 Cells, Adipocytes (PMID 32522588)
- [monoethyl phthalate co-treated with mono-(2-ethylhexyl)phthalate co-treated with monobutyl phthalate co-treated with monoisononylphthalate co-treated with mono-isobutyl phthalate co-treated with mono-benzyl phthalate] affects granulosa cell differentiation, in Granulosa Cells (PMID 39752319)
- [mono-(2-ethylhexyl)phthalate affects the reaction [Lipopolysaccharides co-treated with IFNG protein]] which results in increased histone H3 acetylation, in Macrophages, Peritoneal, Cells, Cultured (PMID 29718165)
- [mono-(2-ethylhexyl)phthalate affects the reaction [Lipopolysaccharides co-treated with IFNG protein]] which results in decreased histone H3-K36 dimethylation, in Macrophages, Peritoneal, Cells, Cultured (PMID 29718165)
- mono-(2-ethylhexyl)phthalate affects hormone secretion, in Follicular Fluid (PMID 25810477)
- [mono-(2-ethylhexyl)phthalate affects hormone secretion] which results in decreased secretion of Androstenedione, in Follicular Fluid (PMID 25810477)
- [mono-(2-ethylhexyl)phthalate affects hormone secretion] which results in decreased secretion of Estradiol, in Follicular Fluid (PMID 25810477)
- [mono-(2-ethylhexyl)phthalate affects hormone secretion] which results in decreased secretion of Estrone, in Follicular Fluid (PMID 25810477)
- [mono-(2-ethylhexyl)phthalate affects hormone secretion] which results in decreased secretion of Testosterone, in Follicular Fluid (PMID 25810477)
- ferrostatin-1 inhibits the reaction [mono-(2-ethylhexyl)phthalate results in increased iron import into cell], in Testis, Leydig Cells, Sertoli Cells, Cell Line (PMID 38050670)
- mono-(2-ethylhexyl)phthalate results in increased iron import into cell, in Testis, Leydig Cells, Sertoli Cells, Cell Line (PMID 38050670)
- mono-(2-ethylhexyl)phthalate results in increased lactate biosynthetic process, in 3T3-L1 Cells (PMID 25543134)
- mono-(2-ethylhexyl)phthalate affects lactate metabolic process, in 3T3-L1 Cells, Adipocytes (PMID 32522588)
- [mono-(2-ethylhexyl)phthalate affects lactate metabolic process] which results in increased secretion of Lactic Acid, in 3T3-L1 Cells, Adipocytes (PMID 32522588)
- mono-(2-ethylhexyl)phthalate results in increased lactic acid secretion, in 3T3-L1 Cells, Adipocytes (PMID 31009676)
- mono-(2-ethylhexyl)phthalate affects linoleic acid metabolic process, in 3T3-L1 Cells (PMID 27384973)
- CAY 10499 inhibits the reaction [mono-(2-ethylhexyl)phthalate promotes the reaction [Isoproterenol results in increased lipid catabolic process]], in 3T3-L1 Cells (PMID 25543134)
- CAY 10499 inhibits the reaction [mono-(2-ethylhexyl)phthalate results in increased lipid catabolic process], in 3T3-L1 Cells (PMID 25543134)
- mono-(2-ethylhexyl)phthalate promotes the reaction [Isoproterenol results in increased lipid catabolic process], in 3T3-L1 Cells (PMID 25543134)
- mono-(2-ethylhexyl)phthalate results in increased lipid catabolic process, in 3T3-L1 Cells (PMID 25543134)
- mono-(2-ethylhexyl)phthalate results in increased lipid catabolic process, in 3T3-L1 Cells, Adipocytes, Lipid Droplets (PMID 32522588)
- N-(2-(4-bromocinnamylamino)ethyl)-5-isoquinolinesulfonamide inhibits the reaction [mono-(2-ethylhexyl)phthalate promotes the reaction [Isoproterenol results in increased lipid catabolic process]], in 3T3-L1 Cells (PMID 25543134)
- RMI 12330A inhibits the reaction [mono-(2-ethylhexyl)phthalate promotes the reaction [Isoproterenol results in increased lipid catabolic process]], in 3T3-L1 Cells (PMID 25543134)
- [mono-(2-ethylhexyl)phthalate co-treated with Dexamethasone co-treated with 1-Methyl-3-isobutylxanthine co-treated with INS1 protein] results in increased lipid droplet formation, in Mesenchymal Stem Cells, Cells, Cultured (PMID 28921615)
- mono-(2-ethylhexyl)phthalate results in increased lipid oxidation, in Sertoli Cells, Cell Line, Transformed (PMID 39360521)
- [mono-(2-ethylhexyl)phthalate results in increased lipid oxidation] which results in increased abundance of Malondialdehyde, in Sertoli Cells, Cell Line, Transformed (PMID 39360521)
- selenomethylselenocysteine inhibits the reaction [[mono-(2-ethylhexyl)phthalate results in increased lipid oxidation] which results in increased abundance of Malondialdehyde], in Sertoli Cells, Cell Line, Transformed (PMID 39360521)
- mono-(2-ethylhexyl)phthalate affects meiotic cell cycle process involved in oocyte maturation, in Oocytes (PMID 28042535)
- [mono-(2-ethylhexyl)phthalate affects meiotic cell cycle process involved in oocyte maturation] which results in decreased meiotic metaphase II, in Oocytes (PMID 28042535)
- mono-(2-ethylhexyl)phthalate affects mitochondrial calcium ion homeostasis, in Leydig Cells, Cell Line, Mitochondria (PMID 39307383)
- mono-(2-ethylhexyl)phthalate affects mitochondrial calcium ion homeostasis, in Sertoli Cells, Cell Line, Mitochondria (PMID 39307383)
- [mono-(2-ethylhexyl)phthalate affects mitochondrial calcium ion homeostasis] which results in increased abundance of Calcium, in Leydig Cells, Cell Line, Mitochondria (PMID 39307383)
- [mono-(2-ethylhexyl)phthalate affects mitochondrial calcium ion homeostasis] which results in increased abundance of Calcium, in Sertoli Cells, Cell Line, Mitochondria (PMID 39307383)
- mono-(2-ethylhexyl)phthalate results in decreased mitochondrion morphogenesis, in Leydig Cells, Cells, Cultured, Mitochondria, Mitochondrial Membranes (PMID 34863575)
- mono-(2-ethylhexyl)phthalate results in decreased mitochondrion morphogenesis, in Sertoli Cells, Cells, Cultured, Mitochondria, Mitochondrial Membranes (PMID 34863575)
- Lycopene inhibits the reaction [mono-(2-ethylhexyl)phthalate results in decreased mitochondrion organization], in Spermatocytes, Cell Line, Transformed (PMID 36087924)
- mono-(2-ethylhexyl)phthalate results in decreased mitochondrion organization, in Leydig Cells, Cell Line, Mitochondria (PMID 39307383)
- mono-(2-ethylhexyl)phthalate results in decreased mitochondrion organization, in Sertoli Cells, Cell Line, Mitochondria (PMID 39307383)
- mono-(2-ethylhexyl)phthalate results in decreased mitochondrion organization, in Spermatocytes, Cell Line, Transformed (PMID 36087924)
- Ru 360 inhibits the reaction [mono-(2-ethylhexyl)phthalate results in decreased mitochondrion organization], in Leydig Cells, Cell Line, Mitochondria (PMID 39307383)
- Ru 360 inhibits the reaction [mono-(2-ethylhexyl)phthalate results in decreased mitochondrion organization], in Sertoli Cells, Cell Line, Mitochondria (PMID 39307383)
- mono-(2-ethylhexyl)phthalate results in increased mRNA methylation, in Testis, Spermatocytes, Cell Line (PMID 36174712)
- mono-(2-ethylhexyl)phthalate results in increased necrotic cell death, in Oocytes (PMID 28042535)
- mono-(2-ethylhexyl)phthalate results in increased negative regulation of cell cycle G1/S phase transition, in Testis, Leydig Cells, Cell Line (PMID 33162236)
- pifithrin inhibits the reaction [mono-(2-ethylhexyl)phthalate results in increased negative regulation of cell cycle G1/S phase transition], in Testis, Leydig Cells, Cell Line (PMID 33162236)
- mono-(2-ethylhexyl)phthalate results in increased negative regulation of cell cycle G2/M phase transition, in Testis, Leydig Cells, Cell Line (PMID 33162236)
- pifithrin inhibits the reaction [mono-(2-ethylhexyl)phthalate results in increased negative regulation of cell cycle G2/M phase transition], in Testis, Leydig Cells, Cell Line (PMID 33162236)
- mono-(2-ethylhexyl)phthalate results in increased negative regulation of cell population proliferation, in Testis, Spermatogonia, Epithelial Cells, Cell Line (PMID 37364752)
- WNT10A protein inhibits the reaction [mono-(2-ethylhexyl)phthalate results in increased negative regulation of cell population proliferation], in Testis, Spermatogonia, Epithelial Cells, Cell Line (PMID 37364752)
- mono-(2-ethylhexyl)phthalate results in increased negative regulation of embryonic development, in Blastocyst (PMID 36535558)
- mono-(2-ethylhexyl)phthalate results in increased negative regulation of myoblast fusion, in Myoblasts, Cell Line (PMID 32255176)
- [monobutyl phthalate co-treated with mono-benzyl phthalate co-treated with mono-(2-ethylhexyl)phthalate co-treated with monoisononylphthalate] results in increased negative regulation of ovarian follicle development, in Ovary, Ovarian Follicle (PMID 31015488)
- [mono-(2-ethylhexyl)phthalate affects the reaction [Lipopolysaccharides co-treated with IFNG protein]] which results in increased negative regulation of phagocytosis, in Macrophages, Peritoneal, Cells, Cultured (PMID 29718165)
- METTL3 protein inhibits the reaction [mono-(2-ethylhexyl)phthalate results in increased negative regulation of telomere maintenance], in Testis, Spermatocytes, Cell Line (PMID 36174712)
- mono-(2-ethylhexyl)phthalate results in increased negative regulation of telomere maintenance, in Testis, Spermatocytes, Cell Line (PMID 36174712)
- mono-(2-ethylhexyl)phthalate results in increased negative regulation of testosterone secretion, in Testis, Leydig Cells, Cell Line (PMID 33360214)
- mono-(2-ethylhexyl)phthalate results in decreased oocyte development, in Ovarian Follicle (PMID 25810477)
- mono-(2-ethylhexyl)phthalate inhibits the reaction [[Dexamethasone co-treated with Ascorbic Acid co-treated with beta-glycerophosphoric acid] results in increased osteoblast differentiation], in Mesenchymal Stem Cells, Cells, Cultured (PMID 28921615)
- mono-(2-ethylhexyl)phthalate results in increased palmitic acid biosynthetic process, in 3T3-L1 Cells (PMID 27384973)
- [Diethylhexyl Phthalate results in increased phthalate metabolic process] which results in increased abundance of mono-(2-ethylhexyl)phthalate, in Fetus, Brain (PMID 35354077)
- GW 6471 inhibits the reaction [mono-(2-ethylhexyl)phthalate results in increased positive regulation of apoptotic process], in Testis, Leydig Cells, Sertoli Cells, Cell Line (PMID 37979351)
- Melatonin inhibits the reaction [mono-(2-ethylhexyl)phthalate results in increased positive regulation of apoptotic process], in Testis, Leydig Cells, Cell Line (PMID 37975621)
- mono-(2-ethylhexyl)phthalate results in increased positive regulation of apoptotic process, in Testis, Leydig Cells, Cell Line (PMID 33162236, 37975621)
- pifithrin inhibits the reaction [mono-(2-ethylhexyl)phthalate results in increased positive regulation of apoptotic process], in Testis, Leydig Cells, Cell Line (PMID 33162236)
- mono-(2-ethylhexyl)phthalate results in increased positive regulation of autophagosome assembly, in Testis, Germ Cells, Spermatogonia, Spermatocytes, Cell Line (PMID 37692514)
- mono-(2-ethylhexyl)phthalate results in increased positive regulation of behavioral fear response, in Brain (PMID 37886449)
- mono-(2-ethylhexyl)phthalate results in increased positive regulation of cellular response to oxidative stress, in Testis, Germ Cells, Spermatogonia, Spermatocytes, Cell Line (PMID 37692514)
- mono-(2-ethylhexyl)phthalate results in increased positive regulation of corticosterone secretion, in Blood, Plasma (PMID 37886449)
- [monobutyl phthalate co-treated with mono-benzyl phthalate co-treated with mono-(2-ethylhexyl)phthalate co-treated with monoisononylphthalate] results in increased positive regulation of estradiol secretion, in Blood, Serum (PMID 31015488)
